Compound: ent-Cassa-12,15-diene
KEGG compound C18226

Properties
  Formula: C20H32
  Exact mass: 272.2504
  Mol weight: 272.47

Reactions
  ent-Copalyl diphosphate <=> ent-Cassa-12,15-diene + Diphosphate (R09119, EC 4.2.3.28)
  ent-Cassa-12,15-diene + Oxygen + [Reduced NADPH---hemoprotein reductase] <=> ent-11beta-Hydroxycassa-12,15-diene + [Oxidized NADPH---hemoprotein reductase] + H2O (R09866, EC 1.14.14.112, 1.14.13.145)
  ent-Cassa-12,15-diene + 3 [Reduced NADPH---hemoprotein reductase] + 3 Oxygen <=> ent-3beta-Hydroxycassa-12,15-dien-2-one + 3 [Oxidized NADPH---hemoprotein reductase] + 4 H2O (R11981, EC 1.14.14.69)
  ent-Cassa-12,15-diene + [Reduced NADPH---hemoprotein reductase] + Oxygen <=> ent-Cassa-12,15-dien-2beta-ol + [Oxidized NADPH---hemoprotein reductase] + H2O (R11982, EC 1.14.14.69)

Pathways
  Diterpenoid biosynthesis (map00904)
  Biosynthesis of secondary metabolites (map01110)

Classification
  Lipids > PR  Prenol lipids > PR01 Isoprenoids > PR0104 C20 isoprenoids (diterpenes) > PR010412 Podocarpane diterpenoids

Cross-references
  PubChem: 103061408
  LIPIDMAPS: LMPR0104120001
  KNApSAcK: C00033813
